Pathway figure: A high-fat diet (HFD) and chronic cannabidiol (CBD) administration on the sphingolipid metabolic pathway in rat myocytes
Paper: Chronic Cannabidiol Administration Attenuates Skeletal Muscle De Novo Ceramide Synthesis Pathway and Related Metabolic Effects in a Rat Model of High-Fat Diet-Induced Obesity. Patrycja Bielawiec, et al. Biomolecules. 2020 Sep;10(9):1241. PMC7564398, S1
Possible Homo sapiens genes, matched automatically to the figure's text: SPTLC1, SPHK2, ASAH1, DES, UGCG

Caption: Effects of a high-fat diet (HFD) and chronic cannabidiol (CBD) administration on the sphingolipid metabolic pathway in rat myocytes. ↑, increase; ↓, decrease; red arrows indicate the effects of high-fat feeding; green arrows indicate the effects of CBD treatment; serine palmitoyltransferase, long chain base subunit 1 (SPTLC1); ceramide synthase 5 (LASS5); dihydroceramide desaturase (DES); neutral sphingomyelinase (NSmase); UDP-glucose ceramide glucosyltransferase (UGCG); ceramide synthase (CerS); acid ceramidase (ASAH1); sphingosine kinase 2 (SPHK2); phosphorylated protein kinase B (pAkt); phosphorylated glycogen synthase kinase 3 (pGSK-3).
